Organism: Cryptosporidium muris RN66
Source: Library of Apicomplexan Metabolic Pathways (LAMP)

Enzymes:
- Glycerol-3-phosphate O-acyltransferase; EC Number: 2.3.1.15; Gene id: CMU_008720
- Diacylglycerol O-acyltransferase; EC Number: 2.3.1.20; Gene id: CMU_009280
- Diacylglycerol O-acyltransferase; EC Number: 2.3.1.20; Gene id: CMU_027950
- 1-Acylglycerol-3-phosphate O-acyltransferase; EC Number: 2.3.1.51; Gene id: CMU_025330
- Diacylglycerol kinase; EC Number: 2.7.1.107; Gene id: CMU_000790
- Diacylglycerol kinase; EC Number: 2.7.1.107; Gene id: CMU_002110
- Ethanolamine kinase; EC Number: 2.7.1.82; Gene id: CMU_041200
- Ethanolamine-phosphate cytidylyltransferase; EC Number: 2.7.7.14; Gene id: CMU_022910
- Phosphatidate cytidylyltransferase; EC Number: 2.7.7.41; Gene id: CMU_006430
- Cardiolipin synthetase; EC Number: 2.7.8.-; Gene id: CMU_000460
- Ethanolaminephosphotransferase; EC Number: 2.7.8.1; Gene id: CMU_017860
- L-serine-phosphatidylethanolamine phosphatidyltransferase; EC Number: 2.7.8.29; Gene id: CMU_035840
- CDP-diacylglycerol-glycerol-3-phosphate 3-phosphatidyltransferase; EC Number: 2.7.8.5; Gene id: CMU_009260
- Phospholipase A2; EC Number: 3.1.1.4; Gene id: CMU_034720
- Phospholipase A2; EC Number: 3.1.1.4; 3.1.1.3; Gene id: CMU_002900
- Lysohospholipase; EC Number: 3.1.1.5; Gene id: CMU_020670
- Phosphatidylglycerophosphatase; EC Number: 3.1.3.27; Gene id: Missing in annotation
- Phospholipase C; EC Number: 3.1.4.3; Gene id: CMU_017610
- Glycerophosphodiester phosphodiesterase; EC Number: 3.1.4.46; Gene id: CMU_041430
- Phosphatidylserine decarboxylase; EC Number: 4.1.1.65; Gene id: CMU_001440
- Acyl-CoA synthetase; EC Number: 6.2.1.3; Gene id: CMU_015960
- Acyl-CoA synthetase; EC Number: 6.2.1.3; Gene id: CMU_018550
- Acyl-CoA synthetase; EC Number: 6.2.1.3; Gene id: CMU_038070
- Acyl-CoA binding protein; EC Number: none; Gene id: CMU_035870
- MSF-1; EC Number: none; Gene id: CMU_040480

Pathway name: Phosphatidylethanolamine and phosphatidylserine metabolism

Phospholipids are crucial components of the cell membrane bilayers. Most of these phospholipids are composed of a diglyceride (diacylglycerol) moiety, a phosphate group and a simple organic molecule such as choline, serine or ethanolamine. The anionic phosphate groups and polar groups such as choline form the hydrophilic heads and the fatty acid chains in diacylglycerol form the hydrophobic tails in the membrane bilayer. Phosphatidic acids with ethanolamine and serine attached are referred to as phosphatidylethanolamine (cephalin) and phosphatidylserine respectively. Phosphatidylethanolamine is found in all living cells and it is the principal phospholipid in bacteria.
The apicomplexan parasites, Plasmodium falciparum and Toxoplasma gondii can de novo synthesise phospholipids such as phosphatidylcholine, phosphatidylethanolamine and phosphatidylserine from choline, ethanolamine and serine respectively [1, 2]. The measurement of activities of enzymes catalysing phosphatidylserine and phosphatidylethanolamine synthesis suggested that phosphatidylserine synthase in T. gondii catalyses the reaction via base (simple molecule group) exchange and the activity is dependent on ca2+ and phospholipids rather than on CDP-diacylglycerol. In addition, the inclusion of phosphatidylethanolamine in reaction has led to 6-8 fold increase in phosphatidylserine synthesis. This suggests that phosphatidylethanolamine provides phosphatidyl moiety and the enzyme replaces ethanolamine residue with serine leading to base-exchange based phosphatidylserine biosynthesis [2].
The analysis of Cryptosporidium genomes showed that they can also de novo synthesise phosphatidylethanolamine and phosphatidylserine. The enzymes which belong to the catabolism branch of phosphatidylethanolamine metabolism and cardiolipin biosynthesis present in T. gondii are also present in Cryptosporidia. The only exception which is present in T. gondii and absent in Cryptosporidia is phosphatidylethanolamine N-methyltransferase (2.1.1.17, produces monomethyl-phosphatidylethanolamine).

Sources and fates of metabolites:
- substrate Ethanolamine, from Host
- substrate Fatty acid, from Fatty acid elongation in the cytosol, Fatty acid elongation in the ER, Host
- product Cardiolipin, used in Inner mitochondrial membrane
- substrate Glycerol-3P, from Glycolysis, Phosphatidylcholine metabolism
- product Triacylglycerol, used in Recycling of phospholipids, Storage in lipid bodies
- substrate Serine, from Host
- substrate S-adenosylmethionine, from Methionine metabolism
- product S-adenosylhomocysteine, used in Methionine metabolism
